ACE2 (SGD:S000004121)
GO-CAM causal activity model. Organism: Saccharomyces cerevisiae S288C.

Annotated activities:
- ACE2 has DNA-binding transcription factor activity, RNA polymerase II-specific [PMID 8657150]
- ACE2 has cis-regulatory region sequence-specific DNA binding [PMID 8657150]
- ACE2 acts in positive regulation of antisense RNA transcription (input CHS7; input YNR068C; input CWH41; input KSS1; input YLR287C) [PMID 27190003]
- ACE2 acts in positive regulation of transcription by RNA polymerase II (input DSE2; input DSE4; input CTS1; input SCW11; input BUD9) [PMID 27190003]
- ACE2 acts in negative regulation of transcription by RNA polymerase II (input CHS7; input KSS1) [PMID 27190003]
- ACE2 acts in regulation of transcription by RNA polymerase II (part of G1/S transition of mitotic cell cycle) [PMID 1730413]
- ACE2 acts in positive regulation of septum digestion after cytokinesis [PMID 11259593]
- ACE2 has sequence-specific DNA binding [PMID 19111667]
- ACE2 has zinc ion binding [PMID 30358795]
Other statements:
- ACE2 (located in cytoplasm) [PMID 22842922]
- ACE2 (located in cytosol) [PMID 1730413]
- ACE2 (located in nucleus) [PMID 1730413]